# References for The Transmembrane Protein-26 (TMEM26) Family (TC 9.B.422)

Cheng, L., S. Zhang, F. Shang, Y. Ning, Z. Huang, R. He, J. Sun, and S. Dong. (2021). Emodin Improves Glucose and Lipid Metabolism Disorders in Obese Mice Activating Brown Adipose Tissue and Inducing Browning of White Adipose Tissue. Front Endocrinol (Lausanne) 12: 618037.
Ishii, Y., O. Muta, T. Teshima, N. Hirasima, M. Odaka, T. Fushimi, Y. Fujii, and N. Osakabe. (2021). Repeated Oral Administration of Flavan-3-ols Induces Browning in Mice Adipose Tissues through Sympathetic Nerve Activation. Nutrients 13:.
Liu, J., Y. Wang, and L. Lin. (2019). Small molecules for fat combustion: targeting obesity. Acta Pharm Sin B 9: 220-236.
Rachid, T.L., F.M. Silva-Veiga, F. Graus-Nunes, I. Bringhenti, C.A. Mandarim-de-Lacerda, and V. Souza-Mello. (2018). Differential actions of PPAR-α and PPAR-β/δ on beige adipocyte formation: A study in the subcutaneous white adipose tissue of obese male mice. PLoS One 13: e0191365.
Wang, D., P.K. Korhonen, R.B. Gasser, and N.D. Young. (2018). Improved genomic resources and new bioinformatic workflow for the carcinogenic parasite Clonorchis sinensis: Biotechnological implications. Biotechnol Adv 36: 894-904.